tlr5a (ZFIN:ZDB-GENE-040219-14)
GO-CAM causal activity model. Organism: Danio rerio.

Annotated activities:
- tlr5a acts causally upstream of or within activation of immune response [mutant phenotype: PMID 26208853]
- tlr5a acts causally upstream of or within toll-like receptor signaling pathway [genetic interaction: PMID 29555749]